MNXR199873: reaction in the MetaNetX namespace

Reaction: diphosphate + pyruvoyl-[AntC non-ribosomal peptide synthase] + AMP = an [AntC non-ribosomal peptide synthase] + pyruvate + ATP
Mass and charge balanced.
EC numbers: 6.2.1

The same reaction in each source database:
- MetaCyc RXN-23201: pyruvate + an [AntC non-ribosomal peptide synthase] + ATP => pyruvoyl-[AntC non-ribosomal peptide synthase] + AMP + diphosphate
